MNXR158347: HMR 0423

Reaction: (6Z,9Z,12Z,15Z,18Z)-tetracosapentaenoate [side 1] + H(+) [side 2] + ADP [side 2] + phosphate [side 2] = (6Z,9Z,12Z,15Z,18Z)-tetracosapentaenoate [side 2] + ATP [side 2] + H2O [side 2]
Mass and charge balanced. Transport between compartments.

The same reaction in each source database:
- BiGG HMR_0423 (HMR 0423): ADP C10H12N5O10P2 [cytosol] + H+ [cytosol] + Phosphate [cytosol] + Tetracosapentaenoic acid, n-6 [extracellular] = ATP C10H12N5O13P3 [cytosol] + H2O H2O [cytosol] + Tetracosapentaenoic acid, n-6 [cytosol]
